Grin2c (MGI:MGI:95822)
GO-CAM causal activity model. Organism: Mus musculus.

Annotated activities:
- Grin2c has NMDA glutamate receptor activity [PMID 1377365]
- Grin2c has NMDA glutamate receptor activity; occurs in cerebellum granule cell layer; occurs in granule cell [PMID 8756432]
- Grin2c acts causally upstream of or within excitatory postsynaptic potential [PMID 8987814]
- Grin2c acts causally upstream of or within not startle response [PMID 9718984]
- Grin2c acts causally upstream of or within negative regulation of protein catabolic process [PMID 15317856]
- Grin2c acts causally upstream of or within directional locomotion [PMID 8987814]
- Grin2c acts causally upstream of or within neuromuscular process controlling balance [PMID 9458051]
- Grin2c acts causally upstream of or within response to wounding [PMID 9512392]
- Grin2c acts causally upstream of or within regulation of membrane potential (occurs in cerebellum granule cell layer) [PMID 8756432]
- Grin2c acts causally upstream of or within excitatory postsynaptic potential (occurs in granule cell; occurs in cerebellum granule cell layer) [PMID 8756432]
- Grin2c acts causally upstream of or within protein localization to postsynaptic membrane [PMID 15317856]
- Grin2c has monoatomic cation channel activity [PMID 9427357]
- Grin2c has protein binding [PMID 7929101]
- Grin2c has protein binding; input Eps8 [PMID 17018287]
- Grin2c has protein binding; input Snx27; occurs in brain [PMID 21300787]
- Grin2c has protein binding; input Grin1 [PMID 9458051]
Other statements:
- Grin2c (contributes to NMDA glutamate receptor activity) [PMID 7929101]
- Grin2c (part of NMDA selective glutamate receptor complex) [PMID 7929101]